Deacylation: reactions of human microbiome metabolites

Source: MiMeDB, the Microbial Metabolites Database

Reactions (main precursor => main product)
CL(10:0/14:0/18:1(9Z)/18:1(9Z)) => 2-MLCL(10:0/0:0/18:1(9Z)/18:1(9Z)); enzyme: Cardiolipin-specific deacylase 1, mitochondrial; found in 2 microbes, among them Saccharomyces cerevisiae, Schizosaccharomyces pombe; source RHEA
CL(10:0/14:0/18:1(9Z)/20:0) => 2-MLCL(10:0/0:0/18:1(9Z)/20:0); enzyme: Cardiolipin-specific deacylase 1, mitochondrial; found in 2 microbes, among them Saccharomyces cerevisiae, Schizosaccharomyces pombe; source RHEA
CL(10:0/14:0/18:1(9Z)/20:1(11Z)) => 2-MLCL(10:0/0:0/18:1(9Z)/20:1(11Z)); enzyme: Cardiolipin-specific deacylase 1, mitochondrial; found in 2 microbes, among them Saccharomyces cerevisiae, Schizosaccharomyces pombe; source RHEA
CL(10:0/14:0/18:1(9Z)/20:1(13Z)) => 2-MLCL(10:0/0:0/18:1(9Z)/20:1(13Z)); enzyme: Cardiolipin-specific deacylase 1, mitochondrial; found in 2 microbes, among them Saccharomyces cerevisiae, Schizosaccharomyces pombe; source RHEA
CL(10:0/14:0/18:1(9Z)/22:0) => 2-MLCL(10:0/0:0/18:1(9Z)/22:0); enzyme: Cardiolipin-specific deacylase 1, mitochondrial; found in 2 microbes, among them Saccharomyces cerevisiae, Schizosaccharomyces pombe; source RHEA
CL(10:0/14:0/18:1(9Z)/22:1(11Z)) => 2-MLCL(10:0/0:0/18:1(9Z)/22:1(11Z)); enzyme: Cardiolipin-specific deacylase 1, mitochondrial; found in 2 microbes, among them Saccharomyces cerevisiae, Schizosaccharomyces pombe; source RHEA
CL(10:0/14:0/18:1(9Z)/22:1(9Z)) => 2-MLCL(10:0/0:0/18:1(9Z)/22:1(9Z)); enzyme: Cardiolipin-specific deacylase 1, mitochondrial; found in 2 microbes, among them Saccharomyces cerevisiae, Schizosaccharomyces pombe; source RHEA
CL(10:0/14:0/18:1(9Z)/24:0) => 2-MLCL(10:0/0:0/18:1(9Z)/24:0); enzyme: Cardiolipin-specific deacylase 1, mitochondrial; found in 2 microbes, among them Saccharomyces cerevisiae, Schizosaccharomyces pombe; source RHEA
CL(10:0/14:0/18:1(9Z)/24:1(11Z)) => 2-MLCL(10:0/0:0/18:1(9Z)/24:1(11Z)); enzyme: Cardiolipin-specific deacylase 1, mitochondrial; found in 2 microbes, among them Saccharomyces cerevisiae, Schizosaccharomyces pombe; source RHEA
CL(10:0/14:0/18:1(9Z)/24:1(9Z)) => 2-MLCL(10:0/0:0/18:1(9Z)/24:1(9Z)); enzyme: Cardiolipin-specific deacylase 1, mitochondrial; found in 2 microbes, among them Saccharomyces cerevisiae, Schizosaccharomyces pombe; source RHEA
CL(10:0/14:0/18:1(9Z)/26:0) => 2-MLCL(10:0/0:0/18:1(9Z)/26:0); enzyme: Cardiolipin-specific deacylase 1, mitochondrial; found in 2 microbes, among them Saccharomyces cerevisiae, Schizosaccharomyces pombe; source RHEA
CL(10:0/14:0/18:1(9Z)/26:1(11Z)) => 2-MLCL(10:0/0:0/18:1(9Z)/26:1(11Z)); enzyme: Cardiolipin-specific deacylase 1, mitochondrial; found in 2 microbes, among them Saccharomyces cerevisiae, Schizosaccharomyces pombe; source RHEA
CL(10:0/14:0/18:1(9Z)/28:0) => 2-MLCL(10:0/0:0/18:1(9Z)/28:0); enzyme: Cardiolipin-specific deacylase 1, mitochondrial; found in 2 microbes, among them Saccharomyces cerevisiae, Schizosaccharomyces pombe; source RHEA
CL(10:0/14:0/18:1(9Z)/28:1(11Z)) => 2-MLCL(10:0/0:0/18:1(9Z)/28:1(11Z)); enzyme: Cardiolipin-specific deacylase 1, mitochondrial; found in 2 microbes, among them Saccharomyces cerevisiae, Schizosaccharomyces pombe; source RHEA
CL(10:0/14:0/18:1(9Z)/30:0) => 2-MLCL(10:0/0:0/18:1(9Z)/30:0); enzyme: Cardiolipin-specific deacylase 1, mitochondrial; found in 2 microbes, among them Saccharomyces cerevisiae, Schizosaccharomyces pombe; source RHEA
CL(10:0/14:0/20:0/20:0) => 2-MLCL(10:0/0:0/20:0/20:0); enzyme: Cardiolipin-specific deacylase 1, mitochondrial; found in 2 microbes, among them Saccharomyces cerevisiae, Schizosaccharomyces pombe; source RHEA
CL(10:0/14:0/20:0/20:1(11Z)) => 2-MLCL(10:0/0:0/20:0/20:1(11Z)); enzyme: Cardiolipin-specific deacylase 1, mitochondrial; found in 2 microbes, among them Saccharomyces cerevisiae, Schizosaccharomyces pombe; source RHEA
CL(10:0/14:0/20:0/20:1(13Z)) => 2-MLCL(10:0/0:0/20:0/20:1(13Z)); enzyme: Cardiolipin-specific deacylase 1, mitochondrial; found in 2 microbes, among them Saccharomyces cerevisiae, Schizosaccharomyces pombe; source RHEA
CL(10:0/14:0/20:0/22:0) => 2-MLCL(10:0/0:0/20:0/22:0); enzyme: Cardiolipin-specific deacylase 1, mitochondrial; found in 2 microbes, among them Saccharomyces cerevisiae, Schizosaccharomyces pombe; source RHEA
CL(10:0/14:0/20:0/22:1(11Z)) => 2-MLCL(10:0/0:0/20:0/22:1(11Z)); enzyme: Cardiolipin-specific deacylase 1, mitochondrial; found in 2 microbes; source RHEA
CL(10:0/14:0/20:0/22:1(9Z)) => 2-MLCL(10:0/0:0/20:0/22:1(9Z)); enzyme: Cardiolipin-specific deacylase 1, mitochondrial; found in 2 microbes, among them Saccharomyces cerevisiae, Schizosaccharomyces pombe; source RHEA
CL(10:0/14:0/20:0/24:0) => 2-MLCL(10:0/0:0/20:0/24:0); enzyme: Cardiolipin-specific deacylase 1, mitochondrial; found in 2 microbes, among them Saccharomyces cerevisiae, Schizosaccharomyces pombe; source RHEA
CL(10:0/14:0/20:0/24:1(11Z)) => 2-MLCL(10:0/0:0/20:0/24:1(11Z)); enzyme: Cardiolipin-specific deacylase 1, mitochondrial; found in 2 microbes, among them Saccharomyces cerevisiae, Schizosaccharomyces pombe; source RHEA
CL(10:0/14:0/20:0/24:1(9Z)) => 2-MLCL(10:0/0:0/20:0/24:1(9Z)); enzyme: Cardiolipin-specific deacylase 1, mitochondrial; found in 2 microbes, among them Saccharomyces cerevisiae, Schizosaccharomyces pombe; source RHEA
CL(10:0/14:0/20:0/26:0) => 2-MLCL(10:0/0:0/20:0/26:0); enzyme: Cardiolipin-specific deacylase 1, mitochondrial; found in 2 microbes, among them Saccharomyces cerevisiae, Schizosaccharomyces pombe; source RHEA
CL(10:0/14:0/20:0/26:1(11Z)) => 2-MLCL(10:0/0:0/20:0/26:1(11Z)); enzyme: Cardiolipin-specific deacylase 1, mitochondrial; found in 2 microbes, among them Saccharomyces cerevisiae, Schizosaccharomyces pombe; source RHEA
CL(10:0/14:0/20:0/28:0) => 2-MLCL(10:0/0:0/20:0/28:0); enzyme: Cardiolipin-specific deacylase 1, mitochondrial; found in 2 microbes, among them Saccharomyces cerevisiae, Schizosaccharomyces pombe; source RHEA
CL(10:0/14:0/20:0/28:1(11Z)) => 2-MLCL(10:0/0:0/20:0/28:1(11Z)); enzyme: Cardiolipin-specific deacylase 1, mitochondrial; found in 2 microbes, among them Saccharomyces cerevisiae, Schizosaccharomyces pombe; source RHEA
CL(10:0/14:0/20:1(11Z)/20:1(11Z)) => 2-MLCL(10:0/0:0/20:1(11Z)/20:1(11Z)); enzyme: Cardiolipin-specific deacylase 1, mitochondrial; found in 2 microbes, among them Saccharomyces cerevisiae, Schizosaccharomyces pombe; source RHEA
CL(10:0/14:0/20:1(11Z)/20:1(13Z)) => 2-MLCL(10:0/0:0/20:1(11Z)/20:1(13Z)); enzyme: Cardiolipin-specific deacylase 1, mitochondrial; found in 2 microbes, among them Saccharomyces cerevisiae, Schizosaccharomyces pombe; source RHEA
CL(10:0/14:0/20:1(11Z)/22:0) => 2-MLCL(10:0/0:0/20:1(11Z)/22:0); enzyme: Cardiolipin-specific deacylase 1, mitochondrial; found in 2 microbes, among them Saccharomyces cerevisiae, Schizosaccharomyces pombe; source RHEA
CL(10:0/14:0/20:1(11Z)/22:1(11Z)) => 2-MLCL(10:0/0:0/20:1(11Z)/22:1(11Z)); enzyme: Cardiolipin-specific deacylase 1, mitochondrial; found in 2 microbes, among them Saccharomyces cerevisiae, Schizosaccharomyces pombe; source RHEA
CL(10:0/14:0/20:1(11Z)/22:1(9Z)) => 2-MLCL(10:0/0:0/20:1(11Z)/22:1(9Z)); enzyme: Cardiolipin-specific deacylase 1, mitochondrial; found in 2 microbes, among them Saccharomyces cerevisiae, Schizosaccharomyces pombe; source RHEA
CL(10:0/14:0/20:1(11Z)/24:0) => 2-MLCL(10:0/0:0/20:1(11Z)/24:0); enzyme: Cardiolipin-specific deacylase 1, mitochondrial; found in 2 microbes, among them Saccharomyces cerevisiae, Schizosaccharomyces pombe; source RHEA
CL(10:0/14:0/20:1(11Z)/24:1(11Z)) => 2-MLCL(10:0/0:0/20:1(11Z)/24:1(11Z)); enzyme: Cardiolipin-specific deacylase 1, mitochondrial; found in 2 microbes, among them Saccharomyces cerevisiae, Schizosaccharomyces pombe; source RHEA
CL(10:0/14:0/20:1(11Z)/24:1(9Z)) => 2-MLCL(10:0/0:0/20:1(11Z)/24:1(9Z)); enzyme: Cardiolipin-specific deacylase 1, mitochondrial; found in 2 microbes, among them Saccharomyces cerevisiae, Schizosaccharomyces pombe; source RHEA
CL(10:0/14:0/20:1(11Z)/26:0) => 2-MLCL(10:0/0:0/20:1(11Z)/26:0); enzyme: Cardiolipin-specific deacylase 1, mitochondrial; found in 2 microbes, among them Saccharomyces cerevisiae, Schizosaccharomyces pombe; source RHEA
CL(10:0/14:0/20:1(11Z)/26:1(11Z)) => 2-MLCL(10:0/0:0/20:1(11Z)/26:1(11Z)); enzyme: Cardiolipin-specific deacylase 1, mitochondrial; found in 2 microbes, among them Saccharomyces cerevisiae, Schizosaccharomyces pombe; source RHEA
CL(10:0/14:0/20:1(11Z)/28:0) => 2-MLCL(10:0/0:0/20:1(11Z)/28:0); enzyme: Cardiolipin-specific deacylase 1, mitochondrial; found in 2 microbes, among them Saccharomyces cerevisiae, Schizosaccharomyces pombe; source RHEA
CL(10:0/14:0/20:1(11Z)/28:1(11Z)) => 2-MLCL(10:0/0:0/20:1(11Z)/28:1(11Z)); enzyme: Cardiolipin-specific deacylase 1, mitochondrial; found in 2 microbes, among them Saccharomyces cerevisiae, Schizosaccharomyces pombe; source RHEA
CL(10:0/14:0/20:1(13Z)/20:1(11Z)) => 2-MLCL(10:0/0:0/20:1(13Z)/20:1(11Z)); enzyme: Cardiolipin-specific deacylase 1, mitochondrial; found in 2 microbes, among them Saccharomyces cerevisiae, Schizosaccharomyces pombe; source RHEA
CL(10:0/14:0/20:1(13Z)/20:1(13Z)) => 2-MLCL(10:0/0:0/20:1(13Z)/20:1(13Z)); enzyme: Cardiolipin-specific deacylase 1, mitochondrial; found in 2 microbes, among them Saccharomyces cerevisiae, Schizosaccharomyces pombe; source RHEA
CL(10:0/14:0/20:1(13Z)/22:0) => 2-MLCL(10:0/0:0/20:1(13Z)/22:0); enzyme: Cardiolipin-specific deacylase 1, mitochondrial; found in 2 microbes, among them Saccharomyces cerevisiae, Schizosaccharomyces pombe; source RHEA
CL(10:0/14:0/20:1(13Z)/22:1(11Z)) => 2-MLCL(10:0/0:0/20:1(13Z)/22:1(11Z)); enzyme: Cardiolipin-specific deacylase 1, mitochondrial; found in 2 microbes, among them Saccharomyces cerevisiae, Schizosaccharomyces pombe; source RHEA
CL(10:0/14:0/20:1(13Z)/22:1(9Z)) => 2-MLCL(10:0/0:0/20:1(13Z)/22:1(9Z)); enzyme: Cardiolipin-specific deacylase 1, mitochondrial; found in 2 microbes, among them Saccharomyces cerevisiae, Schizosaccharomyces pombe; source RHEA
CL(10:0/14:0/20:1(13Z)/24:0) => 2-MLCL(10:0/0:0/20:1(13Z)/24:0); enzyme: Cardiolipin-specific deacylase 1, mitochondrial; found in 2 microbes, among them Saccharomyces cerevisiae, Schizosaccharomyces pombe; source RHEA
CL(10:0/14:0/20:1(13Z)/24:1(11Z)) => 2-MLCL(10:0/0:0/20:1(13Z)/24:1(11Z)); enzyme: Cardiolipin-specific deacylase 1, mitochondrial; found in 2 microbes, among them Saccharomyces cerevisiae, Schizosaccharomyces pombe; source RHEA
CL(10:0/14:0/20:1(13Z)/24:1(9Z)) => 2-MLCL(10:0/0:0/20:1(13Z)/24:1(9Z)); enzyme: Cardiolipin-specific deacylase 1, mitochondrial; found in 2 microbes, among them Saccharomyces cerevisiae, Schizosaccharomyces pombe; source RHEA
CL(10:0/14:0/20:1(13Z)/26:0) => 2-MLCL(10:0/0:0/20:1(13Z)/26:0); enzyme: Cardiolipin-specific deacylase 1, mitochondrial; found in 2 microbes, among them Saccharomyces cerevisiae, Schizosaccharomyces pombe; source RHEA
CL(10:0/14:0/20:1(13Z)/26:1(11Z)) => 2-MLCL(10:0/0:0/20:1(13Z)/26:1(11Z)); enzyme: Cardiolipin-specific deacylase 1, mitochondrial; found in 2 microbes, among them Saccharomyces cerevisiae, Schizosaccharomyces pombe; source RHEA
CL(10:0/14:0/20:1(13Z)/28:0) => 2-MLCL(10:0/0:0/20:1(13Z)/28:0); enzyme: Cardiolipin-specific deacylase 1, mitochondrial; found in 2 microbes, among them Saccharomyces cerevisiae, Schizosaccharomyces pombe; source RHEA
CL(10:0/14:0/20:1(13Z)/28:1(11Z)) => 2-MLCL(10:0/0:0/20:1(13Z)/28:1(11Z)); enzyme: Cardiolipin-specific deacylase 1, mitochondrial; found in 2 microbes, among them Saccharomyces cerevisiae, Schizosaccharomyces pombe; source RHEA
CL(10:0/14:0/22:0/22:0) => 2-MLCL(22:0/22:0/10:0/0:0); enzyme: Cardiolipin-specific deacylase 1, mitochondrial; found in 2 microbes, among them Saccharomyces cerevisiae, Schizosaccharomyces pombe; source RHEA
CL(10:0/14:0/22:0/22:1(11Z)) => 2-MLCL(10:0/0:0/22:0/22:1(11Z)); enzyme: Cardiolipin-specific deacylase 1, mitochondrial; found in 2 microbes, among them Saccharomyces cerevisiae, Schizosaccharomyces pombe; source RHEA
CL(10:0/14:0/22:0/22:1(9Z)) => 2-MLCL(10:0/0:0/22:0/22:1(9Z)); enzyme: Cardiolipin-specific deacylase 1, mitochondrial; found in 2 microbes, among them Saccharomyces cerevisiae, Schizosaccharomyces pombe; source RHEA
CL(10:0/14:0/22:0/24:0) => 2-MLCL(10:0/0:0/22:0/24:0); enzyme: Cardiolipin-specific deacylase 1, mitochondrial; found in 2 microbes, among them Saccharomyces cerevisiae, Schizosaccharomyces pombe; source RHEA
CL(10:0/14:0/22:0/24:1(11Z)) => 2-MLCL(10:0/0:0/22:0/24:1(11Z)); enzyme: Cardiolipin-specific deacylase 1, mitochondrial; found in 2 microbes, among them Saccharomyces cerevisiae, Schizosaccharomyces pombe; source RHEA
CL(10:0/14:0/22:0/24:1(9Z)) => 2-MLCL(10:0/0:0/22:0/24:1(9Z)); enzyme: Cardiolipin-specific deacylase 1, mitochondrial; found in 2 microbes, among them Saccharomyces cerevisiae, Schizosaccharomyces pombe; source RHEA
CL(10:0/14:0/22:0/26:0) => 2-MLCL(10:0/0:0/22:0/26:0); enzyme: Cardiolipin-specific deacylase 1, mitochondrial; found in 2 microbes, among them Saccharomyces cerevisiae, Schizosaccharomyces pombe; source RHEA
CL(10:0/14:0/22:0/26:1(11Z)) => 2-MLCL(10:0/0:0/22:0/26:1(11Z)); enzyme: Cardiolipin-specific deacylase 1, mitochondrial; found in 2 microbes, among them Saccharomyces cerevisiae, Schizosaccharomyces pombe; source RHEA
CL(10:0/14:0/22:1(11Z)/22:1(11Z)) => 2-MLCL(22:1(11Z)/22:1(11Z)/10:0/0:0); enzyme: Cardiolipin-specific deacylase 1, mitochondrial; found in 2 microbes, among them Saccharomyces cerevisiae, Schizosaccharomyces pombe; source RHEA
CL(10:0/14:0/22:1(11Z)/22:1(9Z)) => 2-MLCL(22:1(11Z)/22:1(9Z)/10:0/0:0); enzyme: Cardiolipin-specific deacylase 1, mitochondrial; found in 2 microbes, among them Saccharomyces cerevisiae, Schizosaccharomyces pombe; source RHEA
CL(10:0/14:0/22:1(11Z)/24:0) => 2-MLCL(10:0/0:0/22:1(11Z)/24:0); enzyme: Cardiolipin-specific deacylase 1, mitochondrial; found in 2 microbes, among them Saccharomyces cerevisiae, Schizosaccharomyces pombe; source RHEA
CL(10:0/14:0/22:1(11Z)/24:1(11Z)) => 2-MLCL(10:0/0:0/22:1(11Z)/24:1(11Z)); enzyme: Cardiolipin-specific deacylase 1, mitochondrial; found in 2 microbes, among them Saccharomyces cerevisiae, Schizosaccharomyces pombe; source RHEA
CL(10:0/14:0/22:1(11Z)/24:1(9Z)) => 2-MLCL(10:0/0:0/22:1(11Z)/24:1(9Z)); enzyme: Cardiolipin-specific deacylase 1, mitochondrial; found in 2 microbes, among them Saccharomyces cerevisiae, Schizosaccharomyces pombe; source RHEA
CL(10:0/14:0/22:1(11Z)/26:0) => 2-MLCL(10:0/0:0/22:1(11Z)/26:0); enzyme: Cardiolipin-specific deacylase 1, mitochondrial; found in 2 microbes, among them Saccharomyces cerevisiae, Schizosaccharomyces pombe; source RHEA
CL(10:0/14:0/22:1(11Z)/26:1(11Z)) => 2-MLCL(10:0/0:0/22:1(11Z)/26:1(11Z)); enzyme: Cardiolipin-specific deacylase 1, mitochondrial; found in 2 microbes, among them Saccharomyces cerevisiae, Schizosaccharomyces pombe; source RHEA
CL(10:0/14:0/22:1(9Z)/22:1(11Z)) => 2-MLCL(22:1(9Z)/22:1(11Z)/10:0/0:0); enzyme: Cardiolipin-specific deacylase 1, mitochondrial; found in 2 microbes, among them Saccharomyces cerevisiae, Schizosaccharomyces pombe; source RHEA
CL(10:0/14:0/22:1(9Z)/22:1(9Z)) => 2-MLCL(22:1(9Z)/22:1(9Z)/10:0/0:0); enzyme: Cardiolipin-specific deacylase 1, mitochondrial; found in 2 microbes, among them Saccharomyces cerevisiae, Schizosaccharomyces pombe; source RHEA
CL(10:0/14:0/22:1(9Z)/24:0) => 2-MLCL(10:0/0:0/22:1(9Z)/24:0); enzyme: Cardiolipin-specific deacylase 1, mitochondrial; found in 2 microbes, among them Saccharomyces cerevisiae, Schizosaccharomyces pombe; source RHEA
CL(10:0/14:0/22:1(9Z)/24:1(11Z)) => 2-MLCL(10:0/0:0/22:1(9Z)/24:1(11Z)); enzyme: Cardiolipin-specific deacylase 1, mitochondrial; found in 2 microbes, among them Saccharomyces cerevisiae, Schizosaccharomyces pombe; source RHEA
CL(10:0/14:0/22:1(9Z)/24:1(9Z)) => 2-MLCL(10:0/0:0/22:1(9Z)/24:1(9Z)); enzyme: Cardiolipin-specific deacylase 1, mitochondrial; found in 2 microbes, among them Saccharomyces cerevisiae, Schizosaccharomyces pombe; source RHEA
CL(10:0/14:0/22:1(9Z)/26:0) => 2-MLCL(10:0/0:0/22:1(9Z)/26:0); enzyme: Cardiolipin-specific deacylase 1, mitochondrial; found in 2 microbes, among them Saccharomyces cerevisiae, Schizosaccharomyces pombe; source RHEA
CL(10:0/14:0/22:1(9Z)/26:1(11Z)) => 2-MLCL(10:0/0:0/22:1(9Z)/26:1(11Z)); enzyme: Cardiolipin-specific deacylase 1, mitochondrial; found in 2 microbes, among them Saccharomyces cerevisiae, Schizosaccharomyces pombe; source RHEA
CL(10:0/14:0/23:1(11Z)/23:1(11Z)) => 2-MLCL(23:1(11Z)/23:1(11Z)/10:0/0:0); enzyme: Cardiolipin-specific deacylase 1, mitochondrial; found in 2 microbes, among them Saccharomyces cerevisiae, Schizosaccharomyces pombe; source RHEA
CL(10:0/14:0/23:1(11Z)/23:1(9Z)) => 2-MLCL(23:1(11Z)/23:1(9Z)/10:0/0:0); enzyme: Cardiolipin-specific deacylase 1, mitochondrial; found in 2 microbes, among them Saccharomyces cerevisiae, Schizosaccharomyces pombe; source RHEA
CL(10:0/14:0/23:1(11Z)/25:0) => 2-MLCL(10:0/0:0/23:1(11Z)/25:0); enzyme: Cardiolipin-specific deacylase 1, mitochondrial; found in 2 microbes, among them Saccharomyces cerevisiae, Schizosaccharomyces pombe; source RHEA
CL(10:0/14:0/23:1(11Z)/25:1(11Z)) => 2-MLCL(10:0/0:0/23:1(11Z)/25:1(11Z)); enzyme: Cardiolipin-specific deacylase 1, mitochondrial; found in 2 microbes, among them Saccharomyces cerevisiae, Schizosaccharomyces pombe; source RHEA
CL(10:0/14:0/23:1(11Z)/25:1(9Z)) => 2-MLCL(10:0/0:0/23:1(11Z)/25:1(9Z)); enzyme: Cardiolipin-specific deacylase 1, mitochondrial; found in 2 microbes, among them Saccharomyces cerevisiae, Schizosaccharomyces pombe; source RHEA
CL(10:0/14:0/23:1(9Z)/23:1(11Z)) => 2-MLCL(23:1(9Z)/23:1(11Z)/10:0/0:0); enzyme: Cardiolipin-specific deacylase 1, mitochondrial; found in 2 microbes, among them Saccharomyces cerevisiae, Schizosaccharomyces pombe; source RHEA